Reaction: 3-Fluoro 2-phospholactate <-> Phosphoenolpyruvate + HF (SABIO-RK)

Oryctolagus cuniculus: phosphopyruvate hydratase (EC 4.2.1.11), ENO3 (P25704). Source: Mechanism of action of enolase: effect of the beta-hydroxy group on the rate of dissociation of the alpha-carbon-hydrogen bond (PMID 7006686).
  - 3-Fluoro 2-phospholactate => Phosphoenolpyruvate + HF; tissue muscle; rate law Michaelis-Menten; pH 7.8, 25 °C; concentration(3-Fluoro 2-phospholactate) 0.0001 to 0.04 M, Vmax 0.1433 s^-1, Km(3-Fluoro 2-phospholactate) 0.00067 M
Saccharomyces cerevisiae: phosphopyruvate hydratase (EC 4.2.1.11), ENO1 (P00924), ENO2 (P00925). Source: Mechanism of action of enolase: effect of the beta-hydroxy group on the rate of dissociation of the alpha-carbon-hydrogen bond (PMID 7006686).
  - 3-Fluoro 2-phospholactate => Phosphoenolpyruvate + HF; rate law Michaelis-Menten; pH 7.8, 25 °C; Km(3-Fluoro 2-phospholactate) 0.0005 M, Vmax 0.2142 s^-1, concentration(3-Fluoro 2-phospholactate) 0.0001 to 0.04 M